PSMC6 (proteasome (prosome, macropain) 26S subunit, ATPase, 6)
Signalling relations curated in SPIKE. Organism: Homo sapiens.

Member of: 26S proteosome (complex)
Interacts with: CCDC85B (Y2H) [PMID 16189514]; NFKB2 (Y2H) [PMID 14743216, 17145710]; PSMD10 (Y2H) [PMID 17145710, 17353931]; PSMD13 (IP) [PMID 17353931]; PSMD9 (IP) [PMID 16189514]; PSMD4 (IP) [PMID 16990800]; CRK (IP) [PMID 16189514, 16713569]; PSMD6 (Y2H) [PMID 17145710, 17353931]; AHSA1 (Y2H) [PMID 16189514]; PSMC5 (IP) [PMID 16713569, 16763564]; PAAF1 (Y2H) [PMID 17145710, 17353931]; PSMC4 [PMID 19490896]; PSMA3 (IP) [PMID 16713569]; IKBKE (Y2H) [PMID 17145710, 17353931]; TRAF6 (Y2H) [PMID 14743216, 17145710]; TNFRSF1A (IP) [PMID 19490896]; PSMC3 (IP) [PMID 16713569]; HLA-B (Y2H) [PMID 17145710, 17353931]; FTSJ1 (Y2H) [PMID 17145710, 17353931]; PRIM1 [PMID 14743216]